Batf: innate immunity interactions
Curated in InnateDB. Organism: Mus musculus.

Batf physically associates with Bcl11b gene (physical association; Bcl11b DNA). electrophoretic mobility supershift assay, epithelial cell, embryonic kidney cell line, PMID 22983707
Batf physically associates with Ctla4 gene (physical association; Ctla4 DNA). chromatin immunoprecipitation array, T cell, spleen, PMID 22983707
Batf physically associates with Il12rb1 promoter (physical association; Il12rb1 DNA). chromatin immunoprecipitation array, T cell, spleen, PMID 22983707
Batf physically associates with Il17a gene (physical association; Il17a DNA). chromatin immunoprecipitation array, T cell, spleen, PMID 22983707
Batf physically associates with Il21 promoter (physical association; Il21 DNA). chromatin immunoprecipitation array, T cell, spleen, PMID 22983707
Batf physically associates with Il23a gene (physical association; Il23a DNA). chromatin immunoprecipitation array, T cell, spleen, PMID 22983707
Batf physically associates with Il23r promoter (physical association; Il23r DNA). chromatin immunoprecipitation array, T cell, spleen, PMID 22983707
Stat3 physically associates with Batf gene (physical association). chromatin immunoprecipitation array, T-helper 17 cell, spleen, PMID 20493732